Abatacept (USAN/INN)
KEGG drug D03203
Also called: Abatacept (genetical recombination) (JAN); Orencia (TN)

## Properties
Type: Peptide
Sequence: MGVLLTQRTL LSLVLALLFP SMASMAMHVA QPAVVLASSR GIASFVCEYA SPGKATEVRV TVLRQADSQV TEVCAATYMM GNELTFLDDS ICTGTSSGNQ VNLTIQGLRA MDTGLYICKV ELMYPPPYYL GIGNGTQIYV IDPEPCPDSD QEPKSSDKTH TSPPSPAPEL LGGSSVFLFP PKPKDTLMIS RTPEVTCVVV DVSHEDPEVK FNWYVDGVEV HNAKTKPREE QYNSTYRVVS VLTVLHQDWL NGKEYKCKVS NKALPAPIEK TISKAKGQPR EPQVYTLPPS RDELTKNQVS LTCLVKGFYP SDIAVEWESN GQPENNYKTT PPVLDSDGSF FLYSKLTVDK SRWQQGNVFS CSVMHEALHN HYTQKSLSLS PGK (Dimer: 146)

## Efficacy
Antirheumatic

## Diseases
Rheumatoid arthritis
Juvenile idiopathic arthritis
Psoriatic arthritis
Acute graft versus host disease

## Targets
CD80
CD86

## Pathways of the targets
Cell adhesion molecule (CAM) interaction (hsa04514)
Intestinal immune network for IgA production (hsa04672)
Rheumatoid arthritis (hsa05323)

## Class
Anti-inflammatory
DG01985  Disease modifying anti-rheumatic drug (DMARD)

## Classification
Anatomical Therapeutic Chemical (ATC) classification > L ANTINEOPLASTIC AND IMMUNOMODULATING AGENTS > L04 IMMUNOSUPPRESSANTS > L04A IMMUNOSUPPRESSANTS > L04AA Selective immunosuppressants > L04AA24 Abatacept
USP drug classification > Immunological Agents > Immunological Agents, Other > Selective T-cell costimulation modulators > Abatacept
Therapeutic category of drugs in Japan > 3  Agents affecting metabolism > 39  Other agents affecting metabolism > 399  Miscellaneous > 3999  Others
Drug groups > Anti-inflammatory > DG01985  Disease modifying anti-rheumatic drug (DMARD)
Drug classes > Antirheumatic agent > DG01985  Disease modifying anti-rheumatic drug (DMARD)
Target-based classification of drugs > Cell surface molecules and ligands > Other cell surface molecules > CD molecules > CD80
Target-based classification of drugs > Cell surface molecules and ligands > Other cell surface molecules > CD molecules > CD86
New drug approvals in the USA [br08319.html] > New molecular entities and new therapeutic biological products
New drug approvals in Europe [br08329.html] > European public assessment reports (EPAR) authorised medicine
New drug approvals in Japan [br08318.html] > Drugs with new active ingredients
New drug approvals in the USA, Europe and Japan [br08328.html] > Approval dates by FDA, EMA and PMDA

## Comment
Abatacept is a fusion protein composed of an immunoglobulin fused to the extracellular domain of CTLA-4.
Abatacept binds to CD80/86, to inhibit the CD28 costimulatory signal.
Treatment of autoimmune diseases such as rheumatoid arthritis (selective co-stimulation modulator, binds to the B7 family of molecules expressed on antigen-presenting cells (APC))
Therapeutic category: 3999
ATC code: L04AA24
Product: D03203<JP/US>

## Cross-references
CAS: 332348-12-6
PubChem: 17397357
